Reaction catalysed:
- 2-hydroxyethylphosphonate + O2 = methylphosphonate + hydrogencarbonate + H(+)
Rhea reactions: 2-hydroxyethylphosphonate + O2 = methylphosphonate + hydrogencarbonate + H(+) (RHEA:34615)
Cofactors recorded on its proteins: Fe(2+) (1)
Pathways recorded on its proteins:
- Phosphorus metabolism; phosphonate biosynthesis (1)

Swiss-Prot proteins (1 in 1 organisms):
- Nitrosopumilus maritimus (strain SCM1): mpnS (A9A1T2)

This is EC 1.13.11.73, methylphosphonate synthase.
Class: Oxidoreductases (EC 1.-.-.-) > Acting on single donors with incorporation of molecular oxygen (oxygenases). The oxygen incorporated need not be derived from O2 (EC 1.13.-.-) > With incorporation of two atoms of oxygen (EC 1.13.11.-)
Comments:
- Isolated from the marine archaeon Nitrosopumilus maritimus.
